A KEGG organism pathway
Organism: Homo sapiens (human) (Eukaryotes > Animals > Mammals > Primates)

[Interactions and regulation]
* TRIM25 activates RIGI by ubiquitination.
* RIGI activates MAVS.
* MAVS binds TRAF3, TRADD, TRAF2 and TRAF6.
* TRADD binds TRAF3, TANK and the complex of FADD + RIPK1.
* TRAF3 binds TANK.
* TRAF2 activates MAP3K7.
* MAP3K7 indirectly activates NFKB1/RELA and MAPK14 group (MAPK14, MAPK11, MAPK13, MAPK12).
* NFKB1/RELA induces expression of IFNA1 group (IFNA1, IFNA2, IFNA4, IFNA5, IFNA6, IFNA7, IFNA8, IFNA10, IFNA13, IFNA14, IFNA16, IFNA17, IFNA21), IFNB1, IFNW1, IFNE, IFNK, CXCL8, TNF, IL12A/IL12B and CXCL10.
* TRAF6 activates MAP3K1.
* MAP3K1 indirectly activates NFKB1/RELA, MAPK8/MAPK9/MAPK10 and MAPK14 group.
* CYLD inhibits RIGI.
* RNF125 inhibits RIGI by ubiquitination.
* ISG15 binds RIGI.
* The complex of ATG5 + ATG12 binds RIGI and MAVS.
* STING1 binds MAVS.
* SIKE1 inhibits IKBKE.
* DDX3X binds TBK1.
* PIN1 binds IRF3.
* IRF3 induces expression of IFNA1 group, IFNB1, IFNW1, IFNE and IFNK.
* ADAR inhibits RNA.
* DHX58 inhibits RIGI.
* DHX58 activates IFIH1.
* IFIH1 activates MAVS.
* TKFC inhibits IFIH1.
* RNF125 inhibits IFIH1 by ubiquitination.
* ZNFX1 activates MAVS.
* NLRX1 inhibits MAVS.
* OTUD5 inhibits TRAF3.
* The complex of TANK + AZI2 + TBKBP1 activates IKBKG.
* The complex of IKBKE + TBK1 + IKBKG activates IRF3 and IRF7 by phosphorylation.
* IRF7 induces expression of IFNA1 group, IFNB1, IFNW1, IFNE and IFNK.
* FADD activates the complex of CASP8 + CASP10.
* The complex of CASP8 + CASP10 indirectly activates the complex of CHUK + IKBKB + IKBKG.
* IKBKB phosphorylates NFKBIA/NFKBIB.
* NFKBIA/NFKBIB dissociates from NFKB1/RELA.

[Genes]
* TANK (10010): TRAF family member associated NFKB activator [K12650]
* ADAR (103): adenosine deaminase RNA specific [K12968; EC 3.5.4.37]
* CHUK (1147): component of inhibitor of nuclear factor kappa B kinase complex [K04467; EC 2.7.11.10]
* MAPK14 (1432): mitogen-activated protein kinase 14 [K04441; EC 2.7.11.24]
* CYLD (1540): CYLD lysine 63 deubiquitinase [K08601; EC 3.4.19.12]
* DDX3X (1654): DEAD-box helicase 3 X-linked [K11594; EC 5.6.2.7]
* RIGI (23586): RNA sensor RIG-I [K12646; EC 5.6.2.6]
* TKFC (26007): triokinase and FMN cyclase [K00863; EC 2.7.1.28, 2.7.1.29, 4.6.1.15]
* TBK1 (29110): TANK binding kinase 1 [K05410; EC 2.7.11.10]
* IFNE (338376): interferon epsilon [K05442]
* STING1 (340061): stimulator of interferon response cGAMP interactor 1 [K12654]
* IFNA1 (3439): interferon alpha 1 [K05414]
* IFNA2 (3440): interferon alpha 2 [K05414]
* IFNA4 (3441): interferon alpha 4 [K05414]
* IFNA5 (3442): interferon alpha 5 [K05414]
* IFNA6 (3443): interferon alpha 6 [K05414]
* IFNA7 (3444): interferon alpha 7 [K05414]
* IFNA8 (3445): interferon alpha 8 [K05414]
* IFNA10 (3446): interferon alpha 10 [K05414]
* IFNA13 (3447): interferon alpha 13 [K05414]
* IFNA14 (3448): interferon alpha 14 [K05414]
* IFNA16 (3449): interferon alpha 16 [K05414]
* IFNA17 (3451): interferon alpha 17 [K05414]
* IFNA21 (3452): interferon alpha 21 [K05414]
* IFNB1 (3456): interferon beta 1 [K05415]
* IFNW1 (3467): interferon omega 1 [K05440]
* IKBKB (3551): inhibitor of nuclear factor kappa B kinase subunit beta [K07209; EC 2.7.11.10]
* CXCL8 (3576): C-X-C motif chemokine ligand 8 [K10030]
* IL12A (3592): interleukin 12A [K05406]
* IL12B (3593): interleukin 12B [K05425]
* CXCL10 (3627): C-X-C motif chemokine ligand 10 [K12671]
* IRF3 (3661): interferon regulatory factor 3 [K05411]
* IRF7 (3665): interferon regulatory factor 7 [K09447]
* MAP3K1 (4214): mitogen-activated protein kinase kinase kinase 1 [K04416; EC 2.7.11.25]
* NFKB1 (4790): nuclear factor kappa B subunit 1 [K02580]
* NFKBIA (4792): NFKB inhibitor alpha [K04734]
* NFKBIB (4793): NFKB inhibitor beta [K02581]
* PIN1 (5300): peptidylprolyl cis/trans isomerase, NIMA-interacting 1 [K09578; EC 5.2.1.8]
* RNF125 (54941): ring finger protein 125 [K12170; EC 2.3.2.27]
* OTUD5 (55593): OTU deubiquitinase 5 [K12655; EC 3.4.19.12]
* MAPK8 (5599): mitogen-activated protein kinase 8 [K04440; EC 2.7.11.24]
* MAPK11 (5600): mitogen-activated protein kinase 11 [K04441; EC 2.7.11.24]
* MAPK9 (5601): mitogen-activated protein kinase 9 [K04440; EC 2.7.11.24]
* MAPK10 (5602): mitogen-activated protein kinase 10 [K04440; EC 2.7.11.24]
* MAPK13 (5603): mitogen-activated protein kinase 13 [K04441; EC 2.7.11.24]
* IFNK (56832): interferon kappa [K05441]
* ZNFX1 (57169): zinc finger NFX1-type containing 1 [K27391]
* MAVS (57506): mitochondrial antiviral signaling protein [K12648]
* RELA (5970): RELA proto-oncogene, NF-kB subunit [K04735]
* MAPK12 (6300): mitogen-activated protein kinase 12 [K04441; EC 2.7.11.24]
* IFIH1 (64135): interferon induced with helicase C domain 1 [K12647; EC 5.6.2.6]
* AZI2 (64343): 5-azacytidine induced 2 [K12651]
* MAP3K7 (6885): mitogen-activated protein kinase kinase kinase 7 [K04427; EC 2.7.11.25]
* TNF (7124): tumor necrosis factor [K03156]
* TRAF2 (7186): TNF receptor associated factor 2 [K03173; EC 2.3.2.27]
* TRAF3 (7187): TNF receptor associated factor 3 [K03174]
* TRAF6 (7189): TNF receptor associated factor 6 [K03175; EC 2.3.2.27]
* TRIM25 (7706): tripartite motif containing 25 [K10652; EC 2.3.2.27]
* DHX58 (79132): DExH-box helicase 58 [K12649; EC 5.6.2.6]
* NLRX1 (79671): NLR family member X1 [K12653]
* SIKE1 (80143): suppressor of IKBKE 1 [K12656]
* CASP8 (841): caspase 8 [K04398; EC 3.4.22.61]
* CASP10 (843): caspase 10 [K04400; EC 3.4.22.63]
* IKBKG (8517): inhibitor of nuclear factor kappa B kinase regulatory subunit gamma [K07210]
* TRADD (8717): TNFRSF1A associated via death domain [K03171]
* RIPK1 (8737): receptor interacting serine/threonine kinase 1 [K02861; EC 2.7.11.1]
* FADD (8772): Fas associated via death domain [K02373]
* ATG12 (9140): autophagy related 12 [K08336]
* ATG5 (9474): autophagy related 5 [K08339]
* ISG15 (9636): ISG15 ubiquitin like modifier [K12159]
* IKBKE (9641): inhibitor of nuclear factor kappa B kinase subunit epsilon [K07211; EC 2.7.11.10]
* TBKBP1 (9755): TBK1 binding protein 1 [K12652]

[Compounds on the reference map, across all species]
RNA

Name of this pathway: RIG-I-like receptor signaling pathway - Homo sapiens (human)
KEGG pathway hsa04622
Class: Organismal Systems > Immune system

Specific families of pattern recognition receptors are responsible for detecting viral pathogens and generating innate immune responses. Non-self RNA appearing in a cell as a result of intracellular viral replication is recognized by a family of cytosolic RNA helicases termed RIG-I-like receptors (RLRs). The RLR proteins include RIG-I, MDA5, and LGP2 and are expressed in both immune and nonimmune cells. Upon recognition of viral nucleic acids, RLRs recruit specific intracellular adaptor proteins to initiate signaling pathways that lead to the synthesis of type I interferon and other inflammatory cytokines, which are important for eliminating viruses.

[Network elements]
* RIG-I-IRF7/3 signaling pathway (N00469): RNA -> RIGI -> MAVS -> TRAF3 -> (TANK+NAP1+SINTBAD) -> (TBK1+IKBKE) -> (IRF7,IRF3) => (IFNA,IFNB1)
* RIG-I-NFKB signaling pathway (N00688): RNA -> RIGI -> MAVS -> IKK -> NFKBIA -> NFKB => (IFNA,IFNB1)
* MDA5-IRF7/3 signaling pathway (N01308): RNA -> (MDA5,ZNFX1) -> MAVS -> TRAF3 -> (TANK+NAP1+SINTBAD) -> (TBK1+IKBKE) -> (IRF7,IRF3) => (IFNA,IFNB1)
* Post-translational modifications of RIG-I and MDA5 (N01564): RNF125 -| (RIGI,MDA5)
* Adenosine-to-inosine RNA editing by ADAR (N01565): ADAR -| RNA

[Drugs]
* Eclitasertib (USAN/INN); Flizasertib (USAN/INN); Ocadusertib (USAN)

[Related pathways]
* MAPK signaling pathway; Ubiquitin mediated proteolysis; Apoptosis; JAK-STAT signaling pathway

[References]
* Yoneyama M et al. The RNA helicase RIG-I has an essential function in double-stranded RNA-induced innate antiviral responses. Nat Immunol 5:730-7 (2004) doi:10.1038/ni1087
* Takeuchi O and Akira S. MDA5/RIG-I and virus recognition. Curr Opin Immunol 20:17-22 (2008) doi:10.1016/j.coi.2008.01.002
* Yoneyama M and Fujita T. RNA recognition and signal transduction by RIG-I-like receptors. Immunol Rev 227:54-65 (2009) doi:10.1111/j.1600-065X.2008.00727.x
* Nakhaei P et al. RIG-I-like receptors: sensing and responding to RNA virus infection. Semin Immunol 21:215-22 (2009) doi:10.1016/j.smim.2009.05.001
* Moore CB and Ting JP. Regulation of mitochondrial antiviral signaling pathways. Immunity 28:735-9 (2008) doi:10.1016/j.immuni.2008.05.005
* Barral PM et al. Functions of the cytoplasmic RNA sensors RIG-I and MDA-5: key regulators of innate immunity. Pharmacol Ther 124:219-34 (2009) doi:10.1016/j.pharmthera.2009.06.012
* Schlee M et al. Approaching the RNA ligand for RIG-I? Immunol Rev 227:66-74 (2009) doi:10.1111/j.1600-065X.2008.00724.x
* Saito T and Gale M Jr. Differential recognition of double-stranded RNA by RIG-I-like receptors in antiviral immunity. J Exp Med 205:1523-7 (2008) doi:10.1084/jem.20081210
* Kawai T and Akira S. Toll-like receptor and RIG-I-like receptor signaling. Ann N Y Acad Sci 1143:1-20 (2008) doi:10.1196/annals.1443.020
* Michallet MC et al. TRADD protein is an essential component of the RIG-like helicase antiviral pathway. Immunity 28:651-61 (2008) doi:10.1016/j.immuni.2008.03.013
* Yoshida R et al. TRAF6 and MEKK1 play a pivotal role in the RIG-I-like helicase antiviral pathway. J Biol Chem 283:36211-20 (2008) doi:10.1074/jbc.M806576200
* Mikkelsen SS et al. RIG-I-mediated activation of p38 MAPK is essential for viral induction of interferon and activation of dendritic cells: dependence on TRAF2 and TAK1. J Biol Chem 284:10774-82 (2009) doi:10.1074/jbc.M807272200
* Liu G and Gack MU. Distinct and Orchestrated Functions of RNA Sensors in Innate Immunity. Immunity 53:26-42 (2020) doi:10.1016/j.immuni.2020.03.017
